Target: CYP2C18
Organism: Homo sapiens
Identifier: P33260
Protein name: Cytochrome P450 2C18

Regulation collected from pathway and interaction resources:
- Signalling regulators without a cited paper, each activates CYP2C18: FOXA1 [Wang]

Intercellular roles and location: intracellular, receptor